# Meningomyelocele
Organism: Homo sapiens
Source: DisGeNet, disease

Members (4):
- ALDH1A2, MTHFR, SOD1, SOD2